Compound: gamma-L-Glutamyl-[acp]
KEGG compound C18006
Also called: gamma-L-Glutamyl-[acyl carrier protein]; gamma-L-Glutamyl-ACP

## Properties
Formula: C5H8NO3SR

## Reactions
ATP + L-Glutamate + Acyl-carrier protein <=> ADP + Orthophosphate + gamma-L-Glutamyl-[acp] (R08905, EC 6.2.1.39)
gamma-L-Glutamyl-[acp] <=> 4-Aminobutyryl-[acp] + CO2 (R08907, EC 4.1.1.95)

## Pathways
Neomycin, kanamycin and gentamicin biosynthesis (map00524)
Biosynthesis of secondary metabolites (map01110)

## Comment
Generic compound in reaction hierarchy

## Cross-references
PubChem: 96024226
